MNXR147527: [heparan sulfate]-glucosamine N-sulfotransferase

Reaction: adenosine 3',5'-bisphosphate (MNXM1103458) + a heparan sulfate containing alpha-D-N-sulfoglucosamine (MNXM738954) = 3'-phosphoadenylyl sulfate (MNXM1104555) + a deacetylated heparosan-[core protein] (MNXM741654)
Not balanced or not checked.
EC numbers: 2.8.2.8 ([heparan sulfate]-glucosamine N-sulfotransferase)

The same reaction in each source database:
- MetaCyc HEPARITIN-SULFOTRANSFERASE-RXN: a deacetylated heparosan-[core protein] + 3'-phosphoadenylyl-sulfate => a heparan sulfate containing alpha-D-N-sulfoglucosamine + adenosine 3',5'-bisphosphate
